Hydrogen Peroxide (part 23 of 23)
Homo sapiens, Comparative Toxicogenomics Database, MeSH D006861

- [Hydrogen Peroxide affects reactive oxygen species metabolic process] which results in increased abundance of Reactive Oxygen Species, in Brain, Cell Line, Tumor (PMID 38325586)
- Hydrogen Peroxide results in increased reactive oxygen species metabolic process, in Hep G2 Cells (PMID 23535287, 25111660)
- Hydrogen Peroxide results in increased reactive oxygen species metabolic process, in Bone Marrow, Stromal Cells, Cells, Cultured (PMID 25130202)
- Hydrogen Peroxide results in increased reactive oxygen species metabolic process, in MCF-7 Cells (PMID 26006730)
- Hydrogen Peroxide results in increased reactive oxygen species metabolic process, in Brain, Cell Line, Tumor (PMID 25005833)
- Hydrogen Peroxide results in increased reactive oxygen species metabolic process, in HeLa Cells, Mitochondria (PMID 24700636)
- Hydrogen Peroxide results in increased reactive oxygen species metabolic process, in Monocytes, Cell Line (PMID 24733848)
- Hydrogen Peroxide results in increased reactive oxygen species metabolic process, in Lung, Cell Line, Transformed (PMID 24759736)
- Hydrogen Peroxide results in increased reactive oxygen species metabolic process, in Lung, Cells, Cultured (PMID 24759736)
- Hydrogen Peroxide results in increased reactive oxygen species metabolic process, in Periodontal Ligament, Stem Cells, Cells, Cultured (PMID 39743035)
- [Hydrogen Peroxide results in increased reactive oxygen species metabolic process] which results in increased abundance of Reactive Oxygen Species, in Periodontal Ligament, Stem Cells, Cells, Cultured (PMID 39743035)
- [Ivermectin results in increased reactive oxygen species metabolic process] which results in increased abundance of Hydrogen Peroxide, in Bone and Bones, Cell Line, Tumor, Intracellular Space (PMID 36503300)
- (+)-JQ1 compound inhibits the reaction [Hydrogen Peroxide results in increased reactive oxygen species metabolic process], in Monocytes, Cell Line (PMID 24733848)
- kaempferol inhibits the reaction [Hydrogen Peroxide results in increased reactive oxygen species metabolic process], in Hep G2 Cells (PMID 25111660)
- kaempferol promotes the reaction [pterostilbene inhibits the reaction [Hydrogen Peroxide results in increased reactive oxygen species metabolic process]], in Hep G2 Cells (PMID 25111660)
- kaempferol promotes the reaction [Quercetin inhibits the reaction [Hydrogen Peroxide results in increased reactive oxygen species metabolic process]], in Hep G2 Cells (PMID 25111660)
- [mevastatin results in increased reactive oxygen species metabolic process] which results in increased abundance of Hydrogen Peroxide, in Heart, Fibroblasts, Cells, Cultured (PMID 39431643)
- myricitrin inhibits the reaction [Hydrogen Peroxide results in increased reactive oxygen species metabolic process], in Bone Marrow, Stromal Cells, Cells, Cultured (PMID 25130202)
- NFE2L2 protein affects the reaction [formononetin inhibits the reaction [[Hydrogen Peroxide affects reactive oxygen species metabolic process] which results in increased abundance of Reactive Oxygen Species]], in Neurons, Cell Line, Tumor, Intracellular Space (PMID 34077701)
- [N-Formylmethionine Leucyl-Phenylalanine affects reactive oxygen species metabolic process] which results in increased abundance of Hydrogen Peroxide, in Lung, Cell Line, Tumor, Intracellular Space (PMID 36070022)
- Phosphocreatine inhibits the reaction [[Hydrogen Peroxide affects reactive oxygen species metabolic process] which results in increased abundance of Reactive Oxygen Species], in Human Umbilical Vein Endothelial Cells, Intracellular Space (PMID 37648050)
- PPARG protein inhibits the reaction [[[Cadmium Chloride results in increased abundance of Cadmium] which affects reactive oxygen species metabolic process] which results in increased abundance of Hydrogen Peroxide], in THP-1 Cells, Mitochondria (PMID 32917723)
- PRDX6 protein inhibits the reaction [[Hydrogen Peroxide affects reactive oxygen species metabolic process] which results in increased abundance of Reactive Oxygen Species], in Hippocampus, Cell Line, Transformed (PMID 26447207)
- Propolis inhibits the reaction [[Hydrogen Peroxide affects reactive oxygen species metabolic process] which results in increased abundance of Reactive Oxygen Species], in Hep G2 Cells (PMID 33847444)
- pterostilbene inhibits the reaction [Hydrogen Peroxide results in increased reactive oxygen species metabolic process], in Hep G2 Cells (PMID 25111660)
- pterostilbene promotes the reaction [kaempferol inhibits the reaction [Hydrogen Peroxide results in increased reactive oxygen species metabolic process]], in Hep G2 Cells (PMID 25111660)
- pterostilbene promotes the reaction [Quercetin inhibits the reaction [Hydrogen Peroxide results in increased reactive oxygen species metabolic process]], in Hep G2 Cells (PMID 25111660)
- Quercetin inhibits the reaction [Hydrogen Peroxide results in increased reactive oxygen species metabolic process], in Hep G2 Cells (PMID 25111660)
- Quercetin promotes the reaction [kaempferol inhibits the reaction [Hydrogen Peroxide results in increased reactive oxygen species metabolic process]], in Hep G2 Cells (PMID 25111660)
- Quercetin promotes the reaction [pterostilbene inhibits the reaction [Hydrogen Peroxide results in increased reactive oxygen species metabolic process]], in Hep G2 Cells (PMID 25111660)
- [quinone affects reactive oxygen species metabolic process] which results in increased abundance of Hydrogen Peroxide, in Endothelial Cells, Cell Line (PMID 31953210)
- [[Rotenone co-treated with benzo(a)pyrene-1,6-quinone] affects reactive oxygen species metabolic process] which results in increased abundance of Hydrogen Peroxide, in Endothelial Cells, Cell Line (PMID 31953210)
- Rotenone inhibits the reaction [[benzo(a)pyrene-1,6-quinone affects reactive oxygen species metabolic process] which results in increased abundance of Hydrogen Peroxide], in Endothelial Cells, Cell Line, Mitochondria (PMID 31953210)
- [Rutin affects the susceptibility to Hydrogen Peroxide] which affects reactive oxygen species metabolic process, in Jurkat Cells (PMID 38555047)
- [[Rutin affects the susceptibility to Hydrogen Peroxide] which affects reactive oxygen species metabolic process] which results in decreased abundance of Reactive Oxygen Species, in Jurkat Cells (PMID 38555047)
- SIRT3 protein affects the reaction [[GYY 4137 results in increased abundance of Hydrogen Sulfide] inhibits the reaction [[Hydrogen Peroxide affects reactive oxygen species metabolic process] which results in increased abundance of Reactive Oxygen Species]], in Endothelial Cells, Cell Line (PMID 26422756)
- [sodium arsenate results in increased abundance of Arsenic] inhibits the reaction [[Hydrogen Peroxide affects reactive oxygen species metabolic process] which results in increased abundance of Reactive Oxygen Species], in Prostate, Epithelial Cells, Spheroids, Cellular (PMID 32525701)
- [sodium arsenite results in increased reactive oxygen species metabolic process] which results in increased abundance of Hydrogen Peroxide, in HaCaT Cells (PMID 26409248)
- somatotropin releasing hormone (1-29)amide, N-acetyl-Tyr(1),Arg(2)- inhibits the reaction [[Hydrogen Peroxide affects reactive oxygen species metabolic process] which results in increased abundance of Reactive Oxygen Species], in Lung, Microvessels, Endothelial Cells, Cells, Cultured (PMID 34369038)
- somatotropin releasing hormone (1-29)amide, N-acetyl-Tyr(1),Arg(2)- inhibits the reaction [[Hydrogen Peroxide affects reactive oxygen species metabolic process] which results in increased abundance of Reactive Oxygen Species], in Cerebral Cortex, Microvessels, Endothelial Cells, Cell Line, Transformed (PMID 34369038)
- taxifolin inhibits the reaction [[Hydrogen Peroxide affects reactive oxygen species metabolic process] which results in increased abundance of Reactive Oxygen Species], in Trophoblasts, Cell Line (PMID 38574953)
- tempol inhibits the reaction [[Hydrogen Peroxide affects reactive oxygen species metabolic process] which results in increased abundance of Reactive Oxygen Species], in Human Umbilical Vein Endothelial Cells, Intracellular Space (PMID 28214884)
- TGFB1 protein inhibits the reaction [[Hydrogen Peroxide affects reactive oxygen species metabolic process] which results in increased abundance of Reactive Oxygen Species], in Retinal Ganglion Cells, Cell Line, Transformed, Intracellular Space (PMID 32980322)
- valspodar promotes the reaction [[Hydrogen Peroxide affects reactive oxygen species metabolic process] which results in increased abundance of Reactive Oxygen Species], in A549 Cells, Intracellular Space (PMID 35478211)
- verlukast promotes the reaction [[Hydrogen Peroxide affects reactive oxygen species metabolic process] which results in increased abundance of Reactive Oxygen Species], in A549 Cells, Intracellular Space (PMID 35478211)
- Wortmannin inhibits the reaction [formononetin inhibits the reaction [[Hydrogen Peroxide affects reactive oxygen species metabolic process] which results in increased abundance of Reactive Oxygen Species]], in Neurons, Cell Line, Tumor, Intracellular Space (PMID 34077701)
- 6-chloro-2,3,4,9-tetrahydro-1H-carbazole-1-carboxamide inhibits the reaction [Nicotinamide Mononucleotide inhibits the reaction [Hydrogen Peroxide results in decreased regulation of actin cytoskeleton organization]], in Human Umbilical Vein Endothelial Cells (PMID 37640247)
- 6-hydroxy-2,5,7,8-tetramethylchroman-2-carboxylic acid inhibits the reaction [Nicotinamide Mononucleotide inhibits the reaction [Hydrogen Peroxide results in decreased regulation of actin cytoskeleton organization]], in Human Umbilical Vein Endothelial Cells (PMID 37640247)
- Dicumarol inhibits the reaction [Nicotinamide Mononucleotide inhibits the reaction [Hydrogen Peroxide results in decreased regulation of actin cytoskeleton organization]], in Human Umbilical Vein Endothelial Cells (PMID 37640247)
- Hydrogen Peroxide results in decreased regulation of actin cytoskeleton organization, in Human Umbilical Vein Endothelial Cells (PMID 37640247)
- Nicotinamide Mononucleotide inhibits the reaction [Hydrogen Peroxide results in decreased regulation of actin cytoskeleton organization], in Human Umbilical Vein Endothelial Cells (PMID 37640247)
- Hydrogen Peroxide affects regulation of cell migration, in Human Umbilical Vein Endothelial Cells (PMID 24211779)
- Hydrogen Peroxide promotes the reaction [SOD1 protein results in increased regulation of DNA-templated transcription], in HeLa Cells (PMID 31162603)
- kukoamine B inhibits the reaction [Hydrogen Peroxide affects regulation of mitochondrial membrane permeability involved in apoptotic process], in Neurons, Cell Line, Tumor, Mitochondria, Mitochondrial Membranes (PMID 26164594)
- 2-(4-morpholinyl)-8-phenyl-4H-1-benzopyran-4-one inhibits the reaction [kahweol inhibits the reaction [Hydrogen Peroxide affects regulation of mitochondrial membrane potential]], in Neurons, Cell Line, Tumor, Mitochondrial Membranes (PMID 31306736)
- BMAL1 protein affects the reaction [[Gallic Acid co-treated with gallocatechol co-treated with epigallocatechin gallate co-treated with epicatechin gallate] inhibits the reaction [Hydrogen Peroxide affects regulation of mitochondrial membrane potential]], in Neurons, Cell Line, Tumor (PMID 29061316)
- BMAL1 protein affects the reaction [Polyphenols inhibits the reaction [Hydrogen Peroxide affects regulation of mitochondrial membrane potential]], in Hep G2 Cells (PMID 30316844)
- [Gallic Acid co-treated with gallocatechol co-treated with epigallocatechin gallate co-treated with epicatechin gallate] inhibits the reaction [Hydrogen Peroxide affects regulation of mitochondrial membrane potential], in Neurons, Cell Line, Tumor (PMID 29061316)
- gingerol inhibits the reaction [Hydrogen Peroxide affects regulation of mitochondrial membrane potential], in Human Umbilical Vein Endothelial Cells (PMID 27451028)
- [GYY 4137 results in increased abundance of Hydrogen Sulfide] inhibits the reaction [Hydrogen Peroxide affects regulation of mitochondrial membrane potential], in Endothelial Cells, Cell Line, Mitochondria (PMID 26422756)
- homoeriodictyol inhibits the reaction [Hydrogen Peroxide affects regulation of mitochondrial membrane potential], in Umbilical Veins, Endothelial Cells, Cell Line, Mitochondria (PMID 29902531)
- Hydrogen Peroxide affects regulation of mitochondrial membrane potential, in HL-60 Cells (PMID 21431366)
- Hydrogen Peroxide affects regulation of mitochondrial membrane potential, in Human Umbilical Vein Endothelial Cells (PMID 23329528, 27451028)
- Hydrogen Peroxide affects regulation of mitochondrial membrane potential, in Leukocytes (PMID 28400100)
- Hydrogen Peroxide affects regulation of mitochondrial membrane potential, in Fibroblasts, Cell Line, Mitochondria (PMID 16259763)
- Hydrogen Peroxide affects regulation of mitochondrial membrane potential, in Neurons, Cell Line, Tumor (PMID 29061316)
- Hydrogen Peroxide affects regulation of mitochondrial membrane potential, in Hep G2 Cells (PMID 30316844)
- Hydrogen Peroxide affects regulation of mitochondrial membrane potential, in Neurons, Cell Line, Tumor, Mitochondrial Membranes (PMID 31306736)
- Hydrogen Peroxide affects regulation of mitochondrial membrane potential, in Umbilical Veins, Endothelial Cells, Cell Line, Mitochondria (PMID 29902531)
- Hydrogen Peroxide affects regulation of mitochondrial membrane potential, in Endothelial Cells, Cell Line, Mitochondria (PMID 26422756)
- Hydrogen Peroxide affects regulation of mitochondrial membrane potential, in Jurkat Cells, Mitochondria (PMID 38555047)
- [Hydrogen Peroxide co-treated with Nitroprusside] results in decreased regulation of mitochondrial membrane potential, in Cell Line, Tumor, Mitochondria (PMID 20674559)
- [Hydrogen Peroxide co-treated with sodium cyanate] affects regulation of mitochondrial membrane potential, in Leukocytes (PMID 28400100)
- kahweol inhibits the reaction [Hydrogen Peroxide affects regulation of mitochondrial membrane potential], in Neurons, Cell Line, Tumor, Mitochondrial Membranes (PMID 31306736)
- Kangen-karyu inhibits the reaction [Hydrogen Peroxide affects regulation of mitochondrial membrane potential], in Fibroblasts, Cell Line, Mitochondria (PMID 16259763)
- Melatonin promotes the reaction [Hydrogen Peroxide affects regulation of mitochondrial membrane potential], in HL-60 Cells (PMID 21431366)
- NFE2L2 protein affects the reaction [kahweol inhibits the reaction [Hydrogen Peroxide affects regulation of mitochondrial membrane potential]], in Neurons, Cell Line, Tumor, Mitochondrial Membranes (PMID 31306736)
- Polyphenols inhibits the reaction [Hydrogen Peroxide affects regulation of mitochondrial membrane potential], in Hep G2 Cells (PMID 30316844)
- Resveratrol inhibits the reaction [Hydrogen Peroxide affects regulation of mitochondrial membrane potential], in Human Umbilical Vein Endothelial Cells (PMID 23329528)
- Rutin inhibits the reaction [Hydrogen Peroxide affects regulation of mitochondrial membrane potential], in Jurkat Cells, Mitochondria (PMID 38555047)
- SB 203580 inhibits the reaction [kahweol inhibits the reaction [Hydrogen Peroxide affects regulation of mitochondrial membrane potential]], in Neurons, Cell Line, Tumor, Mitochondrial Membranes (PMID 31306736)
- zinc protoporphyrin inhibits the reaction [kahweol inhibits the reaction [Hydrogen Peroxide affects regulation of mitochondrial membrane potential]], in Neurons, Cell Line, Tumor, Mitochondrial Membranes (PMID 31306736)
- homoeriodictyol inhibits the reaction [Hydrogen Peroxide results in increased release of cytochrome c from mitochondria], in Umbilical Veins, Endothelial Cells, Cell Line, Mitochondria (PMID 29902531)
- Hydrogen Peroxide results in increased release of cytochrome c from mitochondria, in Neurons, Cell Line, Tumor, Cytosol (PMID 31306736)
- Hydrogen Peroxide results in increased release of cytochrome c from mitochondria, in Umbilical Veins, Endothelial Cells, Cell Line, Mitochondria (PMID 29902531)
- Hydrogen Peroxide results in increased release of cytochrome c from mitochondria, in Hep G2 Cells, Mitochondria (PMID 20433247)
- kahweol inhibits the reaction [Hydrogen Peroxide results in increased release of cytochrome c from mitochondria], in Neurons, Cell Line, Tumor, Cytosol (PMID 31306736)
- 3-(indol-3-yl)propionic acid inhibits the reaction [Hydrogen Peroxide results in increased response to oxidative stress], in Sympathetic Nervous System, Cell Line, Tumor (PMID 10419516)
- [APP results in increased response to oxidative stress] which results in increased abundance of Hydrogen Peroxide, in Bone Marrow, Cell Line, Tumor (PMID 12684028)
- cacalol inhibits the reaction [Hydrogen Peroxide results in increased response to oxidative stress], in Breast, Cell Line, Tumor (PMID 20665104)
- [CAT protein results in decreased abundance of Hydrogen Peroxide] which results in decreased response to oxidative stress, in Neutrophils (PMID 16678324)
- Hydrogen Peroxide affects response to oxidative stress, in Liver, Cell Line (PMID 23578882)
- Hydrogen Peroxide affects response to oxidative stress, in Hep G2 Cells (PMID 23578882)
- [Hydrogen Peroxide co-treated with Sodium Azide] results in increased response to oxidative stress, in Erythrocytes (PMID 19029647)
- Hydrogen Peroxide results in increased response to oxidative stress, in Erythrocytes (PMID 9626573)
- Hydrogen Peroxide results in increased response to oxidative stress, in Sympathetic Nervous System, Cell Line, Tumor (PMID 10419516, 19780897)
- Hydrogen Peroxide results in increased response to oxidative stress, in Aorta, Endothelial Cells, Cells, Cultured (PMID 15212121)
- Hydrogen Peroxide results in increased response to oxidative stress, in Breast, Cell Line, Tumor (PMID 20665104)
- Melatonin promotes the reaction [Hydrogen Peroxide results in increased response to oxidative stress], in Erythrocytes (PMID 9626573)
- N-acetylserotonin inhibits the reaction [Hydrogen Peroxide results in increased response to oxidative stress], in Erythrocytes (PMID 9626573)
- Acetylcysteine inhibits the reaction [Hydrogen Peroxide results in increased S-adenosylmethionine metabolic process], in Neural Stem Cells, Cell Line, Tumor (PMID 27624276)
- Glutathione inhibits the reaction [Hydrogen Peroxide results in increased S-adenosylmethionine metabolic process], in Neural Stem Cells, Cell Line, Tumor (PMID 27624276)
- Hydrogen Peroxide results in increased S-adenosylmethionine metabolic process, in Neural Stem Cells, Cell Line, Tumor (PMID 27624276)
- [Hydrogen Peroxide results in increased S-adenosylmethionine metabolic process] which results in decreased abundance of S-Adenosylhomocysteine, in Neural Stem Cells, Cell Line, Tumor (PMID 27624276)
- [Hydrogen Peroxide results in increased S-adenosylmethionine metabolic process] which results in decreased abundance of S-Adenosylmethionine, in Neural Stem Cells, Cell Line, Tumor (PMID 27624276)
- eckol inhibits the reaction [Hydrogen Peroxide results in decreased succinate dehydrogenase activity], in HeLa Cells (PMID 24700636)
- Hydrogen Peroxide results in decreased succinate dehydrogenase activity, in HeLa Cells (PMID 24700636)
- [4-Nitroquinoline-1-oxide results in increased superoxide anion generation] which results in increased abundance of Hydrogen Peroxide, in HeLa Cells (PMID 31162603)
- Ascorbic Acid inhibits the reaction [Hydrogen Peroxide affects superoxide anion generation], in Fibroblasts, Cells, Cultured (PMID 28285367)
- Hydrogen Peroxide affects superoxide anion generation, in Blood Platelets (PMID 33662508)
- Hydrogen Peroxide affects superoxide anion generation, in Hep G2 Cells (PMID 20433247)
- [Hydrogen Peroxide affects superoxide anion generation] which results in increased abundance of Superoxides, in Blood Platelets (PMID 33662508)
- [Hydrogen Peroxide affects superoxide anion generation] which results in increased abundance of Superoxides, in Hep G2 Cells (PMID 20433247)
- Hydrogen Peroxide results in increased superoxide anion generation, in Neurons, Cell Line, Tumor, Mitochondria (PMID 31306736)
- Hydrogen Peroxide results in increased superoxide anion generation, in Fibroblasts, Cells, Cultured (PMID 28285367)
- kahweol inhibits the reaction [Hydrogen Peroxide results in increased superoxide anion generation], in Neurons, Cell Line, Tumor, Mitochondria (PMID 31306736)
- [Paraquat results in increased superoxide anion generation] which results in increased abundance of Hydrogen Peroxide, in HeLa Cells (PMID 31162603)
- Acetylcysteine inhibits the reaction [Hydrogen Peroxide results in decreased superoxide dismutase activity], in Retinal Pigment Epithelium, Cell Line (PMID 31157476)
- alpha-Tocopherol inhibits the reaction [Hydrogen Peroxide results in decreased superoxide dismutase activity], in HaCaT Cells (PMID 36058301)
- dendrobine inhibits the reaction [Hydrogen Peroxide results in decreased superoxide dismutase activity], in HaCaT Cells (PMID 36058301)
- [GYY 4137 results in increased abundance of Hydrogen Sulfide] inhibits the reaction [Hydrogen Peroxide results in decreased superoxide dismutase activity], in Endothelial Cells, Cell Line (PMID 26422756)
- [Hydrogen Peroxide co-treated with Metformin] results in decreased superoxide dismutase activity, in Lung, Cell Line, Tumor (PMID 29185360)
- [Hydrogen Peroxide co-treated with Metformin] results in increased superoxide dismutase activity, in Hep G2 Cells (PMID 29185360)
- Hydrogen Peroxide results in decreased superoxide dismutase activity, in Human Umbilical Vein Endothelial Cells (PMID 23329528, 37648050)
- Hydrogen Peroxide results in decreased superoxide dismutase activity, in Placenta, Cell Line, Transformed (PMID 26339600)
- Hydrogen Peroxide results in decreased superoxide dismutase activity, in Retinal Pigment Epithelium, Cell Line (PMID 29274434, 31157476)
- Hydrogen Peroxide results in decreased superoxide dismutase activity, in Retinal Pigment Epithelium, Cell Line, Transformed (PMID 29687528)
- Hydrogen Peroxide results in decreased superoxide dismutase activity, in Endothelial Cells, Cell Line (PMID 26422756)
- Hydrogen Peroxide results in decreased superoxide dismutase activity, in Lung, Cell Line, Tumor (PMID 29185360)
- Hydrogen Peroxide results in decreased superoxide dismutase activity, in HaCaT Cells (PMID 36058301)
- Hydrogen Peroxide results in decreased superoxide dismutase activity, in Hep G2 Cells (PMID 36880193)
- Hydrogen Peroxide results in decreased superoxide dismutase activity, in Jurkat Cells (PMID 38555047)
- Hydrogen Peroxide results in increased superoxide dismutase activity, in Hep G2 Cells (PMID 29185360)
- Hydrogen Peroxide results in increased superoxide dismutase activity, in Trophoblasts, Cell Line (PMID 38574953)
- luteolin-7-glucoside inhibits the reaction [Hydrogen Peroxide results in decreased superoxide dismutase activity], in Retinal Pigment Epithelium, Cell Line (PMID 31157476)
- nobiletin inhibits the reaction [Hydrogen Peroxide results in decreased superoxide dismutase activity], in Retinal Pigment Epithelium, Cell Line, Transformed (PMID 29687528)
- Phosphocreatine inhibits the reaction [Hydrogen Peroxide results in decreased superoxide dismutase activity], in Human Umbilical Vein Endothelial Cells (PMID 37648050)
- Resveratrol inhibits the reaction [Hydrogen Peroxide results in decreased superoxide dismutase activity], in Human Umbilical Vein Endothelial Cells (PMID 23329528)
- Rutin inhibits the reaction [Hydrogen Peroxide results in decreased superoxide dismutase activity], in Jurkat Cells (PMID 38555047)
- Saponins inhibits the reaction [Hydrogen Peroxide results in decreased superoxide dismutase activity], in Retinal Pigment Epithelium, Cell Line (PMID 29274434)
- swietenine inhibits the reaction [Hydrogen Peroxide results in decreased superoxide dismutase activity], in Hep G2 Cells (PMID 36880193)
- taxifolin inhibits the reaction [Hydrogen Peroxide results in increased superoxide dismutase activity], in Trophoblasts, Cell Line (PMID 38574953)
- Thioctic Acid inhibits the reaction [Hydrogen Peroxide results in decreased superoxide dismutase activity], in Hep G2 Cells (PMID 36880193)
- [[Colforsin results in increased syncytium formation] which results in increased susceptibility to S-(1,2-dichlorovinyl)cysteine] which results in increased abundance of Hydrogen Peroxide, in Trophoblasts, Cell Line, Tumor (PMID 36336211)
- Hydrogen Peroxide affects taurine metabolic process, in Myocytes, Cardiac, Cell Line, Transformed (PMID 35227738)
- [Hydrogen Peroxide affects taurine metabolic process] which results in increased abundance of Taurine, in Myocytes, Cardiac, Cell Line, Transformed (PMID 35227738)
- Hydrogen Peroxide results in decreased telomere maintenance via telomere lengthening, in Kidney Tubules, Proximal, Cell Line, Transformed (PMID 29309803)
- [POLK protein results in increased translesion synthesis] which results in decreased susceptibility to Hydrogen Peroxide, in Precursor Cells, B-Lymphoid, Cell Line (PMID 31294882)
- Hydrogen Peroxide results in decreased triglyceride homeostasis, in Hep G2 Cells (PMID 29317476)
- [Hydrogen Peroxide results in decreased triglyceride homeostasis] which results in increased abundance of Triglycerides, in Hep G2 Cells (PMID 29317476)
- chrysin inhibits the reaction [[Hydrogen Peroxide affects triglyceride transport] which results in decreased secretion of Triglycerides], in Hep G2 Cells (PMID 32220030)
- Hydrogen Peroxide affects triglyceride transport, in Hep G2 Cells (PMID 32220030)
- [Hydrogen Peroxide affects triglyceride transport] which results in decreased secretion of Triglycerides, in Hep G2 Cells (PMID 32220030)
- Calcium inhibits the reaction [Magnesium Sulfate inhibits the reaction [Hydrogen Peroxide results in increased vasoconstriction]], in Placenta (PMID 9465795)
- Hydrogen Peroxide results in increased vasoconstriction, in Placenta (PMID 9465795)
- Magnesium Sulfate inhibits the reaction [Hydrogen Peroxide results in increased vasoconstriction], in Placenta (PMID 9465795)
- Ascorbic Acid inhibits the reaction [[Hydrogen Peroxide affects vitamin A metabolic process] which results in decreased abundance of Vitamin A], in Fibroblasts, Cells, Cultured (PMID 28285367)
- Hydrogen Peroxide affects vitamin A metabolic process, in Fibroblasts, Cells, Cultured (PMID 28285367)
- [Hydrogen Peroxide affects vitamin A metabolic process] which results in decreased abundance of Vitamin A, in Fibroblasts, Cells, Cultured (PMID 28285367)
- Hydrogen Peroxide affects vitamin E metabolic process, in Fibroblasts, Cells, Cultured (PMID 28285367)
- [Hydrogen Peroxide affects vitamin E metabolic process] which results in decreased abundance of Vitamin E, in Fibroblasts, Cells, Cultured (PMID 28285367)
- Hydrogen Peroxide affects wound healing, in Keratinocytes, Cell Line (PMID 26846883)
- Hydrogen Peroxide results in increased wound healing, spreading of cells, in Kidney, Cell Line, Tumor (PMID 26519223)
- Hydrogen Peroxide results in increased wound healing, spreading of cells, in Retinal Ganglion Cells, Cell Line, Transformed (PMID 32980322)
